GZMB
Organism: Homo sapiens
Protein name: Granzyme B

Receptors in cell-cell communication lists:
- IGF2R (Cation-independent mannose-6-phosphate receptor): listed by CellTalkDB, ConnectomeDB2025, ICELLNET v2, LIANA consensus, LRdb, NicheNet v1, NicheNet v2, OmniPath ligrecextra, Ramilowski 2015, connectomeDB2020, iTALK; Growth factor; secreted ligand; literature supported; stimulation; PMID 11081635
- CHRM3 (Muscarinic acetylcholine receptor M3): listed by CellTalkDB, ConnectomeDB2025, LIANA consensus, LRdb, NicheNet v2, OmniPath ligrecextra, Ramilowski 2015, connectomeDB2020, iTALK; secreted ligand; literature supported; PMID 11665980
- PGRMC1 (Membrane-associated progesterone receptor component 1): listed by LRdb, OmniPath ligrecextra, Ramilowski 2015, iTALK; putative
- FGFR1 (Fibroblast growth factor receptor 1): listed by NicheNet v1; predicted
- MCL1 (Induced myeloid leukemia cell differentiation protein Mcl-1): listed by NicheNet v2
- NOTCH1 (Neurogenic locus notch homolog protein 1): listed by NicheNet v1; predicted
- NOTCH2 (Neurogenic locus notch homolog protein 2): listed by NicheNet v1; predicted
- NOTCH3 (Neurogenic locus notch homolog protein 3): listed by NicheNet v1; predicted